CellML model, repository ModelEngineering/ExplorerSB: A simplified model for mitochondrial ATP production

Publication: PMID 16945388

This CellML model is based on the author's original code (published on Richard Bertram's website). The CellML model runs in both OpenCell and COR and can reproduce some of the results from some parts of figures 3 to 9.
ABSTRACT: Most of the adenosine triphosphate (ATP) synthesized during glucose metabolism is produced in the mitochondria through oxidativephosphorylation. This is a complex reaction powered by the proton gradient across the mitochondrial inner membrane, which isgenerated by mitochondrial respiration. A detailed model of this reaction, which includes dynamic equations for the key mitochondrialvariables, was developed earlier by Magnus and Keizer. However, this model is extraordinarily complicated. We develop a simpler modelthat captures the behavior of the original model but is easier to use and to understand. We then use it to investigate the mitochondrialresponses to glycolytic and calcium input. WWe use the model to explain experimental observations of the opposite effects of raising cytosolic Ca(2+)in low and high glucose, and to predict the effects of a mutation in the mitochondrial enzyme nicotinamide nucleotide transhydrogenase (Nnt) in pancreatic beta-cells.
The original paper reference is cited below:
A simplified model for mitochondrial ATP production, Richard Bertram, Morten Gram Pedersenb, Dan S. Lucianic and Arthur Shermand, 2006 Journal of Theoretical Biology , 243 (2006), 575PubMed ID: 16945388

Component Mitochondrial_variables
  values: NADHm = 0.6 mM, gamma = 0.001, ADPm = 7.4 mM, PSIm = 93 mV, Cam = 0.1 uM, NADtot = 10 mM, fm = 0.01, Cmito = 1.8 uM per mV, Amtot = 15 mM
  d(NADHm)/dtime = gamma * (Jpdh - Jo)
  NADm = NADtot - NADHm
  ATPm = Amtot - ADPm
  d(ADPm)/dtime = gamma * (Jant - Jf1f0)
  RATm = ATPm / ADPm
  d(PSIm)/dtime = (Jh_res - Jh_atp - Jant - Jh_leak - Jnaca - Juni * 2) / Cmito
  d(Cam)/dtime = (-fm) * Jmito
Component Cytosol
  values: ADPc = 1850 uM, Ac_tot = 2500 uM, khyd = 5e-05, Jhydbas = 5e-05 mM
  delta = 3.9 / 53.2
  ATPc = Ac_tot - ADPc
  Jh_yd = (khyd * c + Jhydbas) * ATPc / 1
  d(ADPc)/dtime = (-delta) * Jant + Jh_yd * 1
Component Clamp_protocol
  values: c = 0.1 uM, FBP = 0.5 uM
  d(FBP)/dtime = (Fproto - FBP) / 0.1
  d(c)/dtime = (Cproto - c) / 0.1
Component Clamp_parameters
  values: Fhold = 1 uM, Ftest = 5 uM, Fton = 90000 ms, Ftoff = 330000 ms, Chold = 0.1 uM, Ctest = 0.1 uM, Cton1 = 120000 ms, Cton2 = 180000 ms, Cton3 = 240000 ms, Ctoff1 = 150000 ms, Ctoff2 = 210000 ms, Ctoff3 = 270000 ms
  pulse1 = (Ctest - Chold) * (heav_Cton1 - heav_Ctoff1)
  pulse2 = (Ctest - Chold) * (heav_Cton2 - heav_Ctoff2)
  pulse3 = (Ctest - Chold) * (heav_Cton3 - heav_Ctoff3)
  Cproto = Chold + pulse1 + pulse2 + pulse3
  Fproto = Fhold + (Ftest - Fhold) * (heav_on - heav_off)
  heav_on = {1 if time - Fton >= 0; otherwise 0}
  heav_off = {1 if time - Ftoff >= 0; otherwise 0}
  heav_Cton1 = {1 if time - Cton1 >= 0; otherwise 0}
  heav_Cton2 = {1 if time - Cton2 >= 0; otherwise 0}
  heav_Cton3 = {1 if time - Cton3 >= 0; otherwise 0}
  heav_Ctoff1 = {1 if time - Ctoff1 >= 0; otherwise 0}
  heav_Ctoff2 = {1 if time - Ctoff2 >= 0; otherwise 0}
  heav_Ctoff3 = {1 if time - Ctoff3 >= 0; otherwise 0}
Component J_variables
  values: FRT = 0.037 per mV, kgpdh = 0.0005 uM per ms
  Juni = (p21 * PSIm - p22) * c^2
  Jpdh = p1 / (p2 + NADHm / NADm) * Cam / (p3 + Cam) * Jgpdh
  Jnaca = p23 * Cam / c * exp(p24 * PSIm)
  Jmito = Jnaca - Juni
  Jh_leak = p17 * PSIm + p18
  MM1 = p4 * NADHm / (p5 + NADHm)
  MM2 = p8 * NADHm / (p9 + NADHm)
  Jo = MM1 / (1 + exp((PSIm - p6) / p7))
  Jh_res = MM2 / (1 + exp((PSIm - p10) / p11))
  b13 = p12 * p13 / (p13 + ATPm)
  Jh_atp = b13 / (1 + exp((p14 - PSIm) / p15))
  b2 = p16 * p13 / (p13 + ATPm)
  Jf1f0 = b2 / (1 + exp((p14 - PSIm) / p15))
  Jant = p19 * RATm / (RATm + p20) / exp((-0.5) * FRT * PSIm)
  Jgpdh = kgpdh * sqrt(FBP / 1)
Component Parameters
  values: p1 = 400, p2 = 1, p3 = 0.01 uM, p4 = 0.6 uM per ms, p5 = 0.1 mM, p6 = 177 mV, p7 = 5 mV, p8 = 7 uM per ms, p9 = 0.1 mM, p10 = 177 mV, p11 = 5 mV, p12 = 120 uM per ms, p13 = 10 mM, p14 = 190 mV, p15 = 8.5 mV, p16 = 35 uM per ms, p17 = 0.002 uM per ms per mV, p18 = -0.03 uM per ms, p19 = 0.35 uM per ms, p20 = 2, p21 = 0.01 per uM per ms per mV, p22 = 1.1 per uM per ms, p23 = 0.001 uM per ms, p24 = 0.016 per mV